IQGAP1: innate immunity interactions
Curated in InnateDB. Organism: Homo sapiens.

- RNF2 (RING1B) physically associates with IQGAP1 (physical association). anti bait coimmunoprecipitation, epithelial cell, prostate gland, PMID 24457600